Organism: Homo sapiens

Causal relations, from stimulus to outcome:
benazepril (chemical) down-regulates the activity of ACE by chemical inhibition.
  Evidence (PMID 16407508; Homo sapiens): Angiotensin-converting-enzyme inhibitors provide renal protection in patients with mild-to-moderate renal insufficiency (serum creatinine level, 3.0 mg per deciliter or less). We assessed the efficacy and safety of benazepril in patients without diabetes who had advanced renal insufficiency.

cyclosporin A (chemical) down-regulates Calcineurin (complex) by chemical inhibition.
  Evidence (PMID 15276472; Homo sapiens): Calcineurin catalytic activity is inhibited by the immunosuppressive drugs cyclosporine and fk506 through complexes with immunophilin proteins.
  Evidence (PMID 15829723; Rattus norvegicus, skeletal muscle): On one hand, inhibition of calcineurin with cyclosporin A (CsA) significantly reduced the growth of both the slow/type I soleus muscle and fast/type II plantaris muscle in normal, ambulatory rats

PAXIP1 (PAX-interacting protein 1) up-regulates the activity of PAX2 by binding.
  Evidence (PMID 10908331; Mus musculus, NIH-3T3 cell): PTIP, a novel BRCT domain-containing protein interacts with Pax2 and is associated with active chromatin. The degree of interaction with the Pax2 C-terminal polypeptides correlates with their transcription transactivation potential and we have therefore designated this factor PTIP for Pax transactivation-domain interacting protein.
  Evidence (PMID 17925232; Homo sapiens, HEK-293 cell): PTIP promotes assembly of the ALR complex and H3K4 methylation at a PAX2-binding DNA element. Without PTIP, Pax2 binds to this element but does not assemble the ALR complex

ROS (stimulus) increases the expression of PAX2 (indirect).
  Evidence (PMID 16985513; Mus musculus): High glucose-induced Pax-2 gene expression is mediated, at least in part, via ROS generation and activation of the nuclear factor kappa B signaling pathway, but not via protein kinase C, p38 mitogen-activated protein kinase (MAPK), and p44/42 MAPK signaling.

ACE (Angiotensin-converting enzyme) up-regulates the activity of AGT by cleavage.
  Evidence (PMID 11076943; Homo sapiens): Angiotensin I-converting enzyme is a zinc metallopeptidase that plays an important role in blood pressure regulation by cleaving the inactive decapeptide angiotensin I to angiotensin II, a potent vasopressor octapeptide.

ACE destabilizes bradykinin (small molecule) by binding.
  Evidence (PMID 16219810; Homo sapiens): The angiotensin-converting enzyme (ACE) is a membrane-bound peptidyl dipeptidase known to act on a variety of peptide substrates in the extracellular space. Its most notable functions are the formation of angiotensin II and the degradation of bradykinin.

PAX2 (Paired box protein Pax-2) up-regulates the activity of Urogenital_tract (phenotype) (indirect).
  Evidence (PMID 8575306; Mus musculus): Pax-2 is required for multiple steps during the differentiation of intermediate mesoderm. In addition, Pax-2 mouse mutants provide an animal model for human hereditary kidney diseases.

Calcineurin (complex: PPP3R1, PPP3CA) up-regulates NFATC1 by dephosphorylation.
  Evidence (PMID 21880741; Homo sapiens): Calcineurin directly dephosphorylates nfat resulting in the nuclear import of nfat.
  Evidence (PMID 14722106; Homo sapiens, T-lymphocyte): Once activated, calcineurin directly dephosphorylates NFAT proteins that are present in a hyperphosphorylated latent form in the cytoplasm and induces their rapid translocation into the nucleus, where in concert with nuclear partner proteins such as the AP-1 transcription factor complex, they are able to bind cooperatively to their target promoter elements and activate the transcription of specific NFAT target genes

NFATC1 (Nuclear factor of activated T-cells, cytoplasmic 1) increases the expression of PLAUR by transcriptional regulation.
  Evidence (PMID 23015147; Homo sapiens): Inducible podocyte-specific expression of constitutively active NFATc1 increased podocyte uPAR expression by binding to the Plaur gene promoter (encoding uPAR) in chromatin immunoprecipitation assays.

AGT (Angiotensinogen) up-regulates AGTR1 by binding.
  Evidence (PMID 16597412; Homo sapiens, prostate gland cancer cell): Endothelin-1 (et-1) and angiotensin ii (angii), two potent vasoactive peptides involved in the regulation of cardiovascular homeostasis, also induce mitogenic and pro-angiogenic responses in vitro and in vivo. Both peptides are produced by cleavage of inactive precursors by metalloproteases (endothelin-converting enzyme and angiotensin-converting enzyme, respectively) and activate two subtypes of membrane receptors (eta-r and etb-r for et-1, at1r and at2r for angii) that all belong to the superfamily of g-protein coupled receptors.

AGT up-regulates the activity of REN by binding.
  Evidence (PMID 32201502; Homo sapiens): Renin is an aspartic protease that enzymatically cleaves its substrate angiotensinogen, which is produced by the liver, to form an inactive peptide: angiotensin (Ang)I or Ang (1–10).

AGT up-regulates the activity of TRPC6 (indirect).
  Evidence (PMID 24850910; Homo sapiens): We demonstrated that Ang II evokes concentration-dependent activation of podocyte TRPC6 channels

AGT up-regulates the activity of AGTR1 by binding.
  Evidence (PMID 17346243; Rattus norvegicus, vascular smooth muscle cell): AT(1) receptor (AngII type-1 receptor), a G-protein-coupled receptor, mediates most of the physiological and pathophysiological actions of AngII, and this receptor is predominantly expressed in cardiovascular cells, such as VSMCs (vascular smooth muscle cells)

REN (Renin) up-regulates the activity of AGT by cleavage.
  Evidence (PMID 16816138; Homo sapiens): Angiotensinogen, an _-glycoprotein, is released from the liver (152, 250, 444) and is cleaved in the circulation by the enzyme renin that is secreted from the juxtaglomerular apparatus of the kidney (245, 250, 540, 631) to form the decapeptide angiotensin (ANG) I

AGTR1 (Type-1 angiotensin II receptor) increases the expression of PAX2 by transcriptional regulation (indirect).
  Evidence (PMID 15569307; Mus musculus): Ang II up-regulated Pax-2 gene expression via AT2R in IRPTC (immortalized rat renal proximal tubular cells)

AGTR1 down-regulates the activity of NPHS1 (indirect).
  Evidence (PMID 21982880; Rattus norvegicus): Ang II-receiving rats displayed diminished phosphorylation of nephrin but enhanced glomerular/podocyte injury and proteinuria when compared to control rats. These findings indicate that Ang II induces nephrin dephosphorylation and podocyte injury through a caveolin-1-dependent mechanism.

PLAUR (Urokinase plasminogen activator surface receptor) up-regulates the activity of ITGB3 by binding.
  Evidence (PMID 27383564; Homo sapiens): Recent evidence suggests that the activation of b3 integrin in podocytes mediates uPAR-induced cellular events leading to proteinuria

TRPC6 (Short transient receptor potential channel 6) up-regulates the quantity of calcium(2+) (small molecule) by relocalization.
  Evidence (PMID 12032305; Homo sapiens): Members of the transient receptor potential channel (TRPC) family have been characterized as molecular substrates mediating receptor-activated cation influx

calcium(2+) (small molecule) up-regulates the activity of Calcineurin (complex) by chemical activation.
  Evidence (PMID 21880741; Homo sapiens): Except for nfat5, nfatc1c4 are activated upon a rise in intracellular ca2+, which stimulates the serine/threonine phosphatase activity of calcineurin the ca2+-calcineurin signal is the most important signal for regulating nfat activation, but the signal that leads to ca2+ influx during neural tube differentiation is still unclear.

calcium(2+) (small molecule) up-regulates Calcineurin (complex) by chemical activation.
  Evidence (PMID 22944199; Homo sapiens): Non-canonical Wnt/Ca2+ pathway has also been implicated in multiple functions including cell adhesion and cell movements during gastrulation. In this signaling cascade, binding of Wnt to the Fzd receptor leads to the release of intracellular Ca2+, a process which is mediated through heterotrimeric G proteins, PLC (phospholipase C) and CamKII (calcium-calmodulin-dependent kinae II) as well as PKC (protein kinase C). The increased intracellular Ca2+ concentration also activates the calcineurin phosphatase, leading to activation of the transcription factor NFAT (nuclear factor of activated T cell).

Genes: ACE, AGT, AGTR1, ITGB3, NFATC1, NPHS1, PAX2, PAXIP1, PLAUR, PPP3CA, PPP3R1, REN, TRPC6

Pathway: Focal segmental glomerulosclerosis
SIGNOR pathway: SIGNOR-FSGSView

Focal segmental glomerulosclerosis (FSGS) is a cause of nephrotic syndrome in children and adolescents, as well as a leading cause of kidney failure in adults.